MNXR154374: Acyl carrier protein synthase

Reaction: Acyl carrier Protein (MNXM1092519) + adenosine 3',5'-bisphosphate (MNXM1103458) = Apoprotein [acyl carrier protein] (MNXM2214) + CoA (MNXM727276)
Not balanced or not checked.
Compounds:
- Acyl carrier Protein (MNXM1092519; biggM:acp)
- adenosine 3',5'-bisphosphate (MNXM1103458; chebi:58343), C10H11N5O10P2, charge -4, SMILES NC1=NC=NC2=C1N=CN2[C@@H]1O[C@H](COP(=O)([O-])[O-])[C@@H](OP(=O)([O-])[O-])[C@H]1O
- Apoprotein [acyl carrier protein] (MNXM2214; biggM:apoACP)
- CoA (MNXM727276; chebi:57287), C21H32N7O16P3S, charge -4, SMILES CC(C)(COP(=O)([O-])OP(=O)([O-])OC[C@H]1O[C@@H](N2C=NC3=C2N=CN=C3N)[C@H](O)[C@@H]1OP(=O)([O-])[O-])[C@@H](O)C(=O)NCCC(=O)NCCS

The same reaction in each source database:
- BiGG ACPS2 (Acyl carrier protein synthase): H+ + Adenosine 3',5'-bisphosphate + Acyl carrier Protein = Apoprotein [acyl carrier protein] + Coenzyme A
